Text mining of the figure suggests these Homo sapiens genes: STAR, HSD3B2, CYP21A2, CYP17A1, POR, CYP19A1, HSD17B2, HSD17B1, SRD5A2

Caption: Synthesis of steroid hormones in humans. After entering the mitochondrion, cholesterol is converted into pregnenolone, which is used as a substrate by CYP17A1 in the endoplasmic reticulum to produce sex steroids. First, the cholesterol is converted into pregnenolone by the enzyme CYP11A1 (P450scc) inside the mitochondria. Pregnenolone is converted into progesterone by HSD3B2 and into 17OH-pregnenolone by the 17α-hydroxylase activity of CYP17A1. Progesterone is converted into deoxycorticosterone by CYP21A2 and into 17OH-progesterone by the 17α-hydroxylase activity of CYP17A1. The 17,20 lyase activity of human CYP17A1 converts 17OH-pregnenolone into DHEA but has poor specificity for 17OH-progesterone as a substrate. The 17OH-progesterone is converted into 11-DOC by the 21-hydroxylase activity of CYP21A2. The CYP19A1 (aromatase) converts androgens into estrogens and uses androstenedione as its major substrate. The 5α-reductase, SRD5A2, converts testosterone into dihydrotestosterone. Abbreviations: Preg = pregnenolone, Prog = progesterone, DOC = deoxycorticosterone, 11DOC = 11-deoxycortisol, DHEA = dehydroepiandrosterone, HSD3B2 = 3β-hydroxysteroid dehydrogenase type 2, HSD17B1/2 = 17β-hydroxysteroid dehydrogenase type 1/2, SRD5A2 = 5α-reductase type 2.
Paper: Bioactivity of Curcumin on the Cytochrome P450 Enzymes of the Steroidogenic Pathway. Patricia Rodríguez Castaño, et al. Int J Mol Sci. 2019 Sep;20(18):4606. PMC6770025, F1
Pathway figure: Synthesis of steroid hormones in humans
